Zdhhc15 (MGI:MGI:1915336)
Organism: Mus musculus
Type: Gene Ontology causal activity model

Annotated activities:
- Zdhhc15 acts causally upstream of or within establishment of protein localization [PMID 15603741]
- Zdhhc15 acts causally upstream of or within synaptic vesicle maturation (occurs in hippocampus; occurs in CNS neuron (sensu Vertebrata)) [PMID 15603741]
- Zdhhc15 acts causally upstream of or within protein palmitoylation [PMID 15603741]
- Zdhhc15 has palmitoyltransferase activity [PMID 15603741]
Other statements:
- CNS neuron (sensu Vertebrata)
- synaptic vesicle maturation (occurs in hippocampus) [PMID 15603741]